glyceollin biosynthesis (MetaCyc pathway; reactions matched in BKMS-react)

- trihydroxypterocarpan dimethylallyltransferase (EC 2.5.1.36): dimethylallyl diphosphate + (6aS,11aS)-3,6a,9-trihydroxypterocarpan = diphosphate + 2-dimethylallyl-(6aS,11aS)-3,6a,9-trihydroxypterocarpan
   note: natural substrates
   ids: KEGG R07271; MetaCyc RXN-4510; BRENDA BR44283
- trihydroxypterocarpan dimethylallyltransferase (EC 2.5.1.36): dimethylallyl diphosphate + (6aS,11aS)-3,6a,9-trihydroxypterocarpan = diphosphate + 4-dimethylallyl-(6aS,11aS)-3,6a,9-trihydroxypterocarpan
   note: natural substrates
   ids: KEGG R07272; MetaCyc RXN-4509; BRENDA BR47362
- glyceollin synthase (EC 1.14.14.135): (6alphaS,11alphaS)-3,6a,9-trihydroxy-4-prenylpterocarpan + reduced [NADPH-hemoprotein reductase] + dioxygen = glyceollin I + oxidized [NADPH-hemoprotein reductase] + H2O
   note: natural substrates, generic, protein
   ids: MetaCyc RXN-4511
- glyceollin synthase (EC 1.14.14.135): (6alphaS,11alphaS)-3,6a,9-trihydroxy-2-prenylpterocarpan + reduced [NADPH-hemoprotein reductase] + dioxygen = glyceollin II + oxidized [NADPH-hemoprotein reductase] + H2O
   note: natural substrates, generic, protein
   ids: MetaCyc RXN-4512
- glyceollin synthase (EC 1.14.14.135): (6alphaS,11alphaS)-3,6a,9-trihydroxy-2-prenylpterocarpan + reduced [NADPH-hemoprotein reductase] + dioxygen = glyceollin III + oxidized [NADPH-hemoprotein reductase] + H2O
   note: natural substrates, generic, protein
   ids: MetaCyc RXN-4513
Gene names in square brackets are Swiss-Prot proteins with that EC number.